Glycerol-3-phosphate dehydrogenase [NAD(P)+] (gpsA, b3608, UniProt P0A6S7); also called NAD(P)H-dependent glycerol-3-phosphate dehydrogenase (part 2 of 3)

Organism: Escherichia coli K-12 MG1655

Pathways
phospholipid biosynthesis (CL(19:0cycv8c/15:0cyclo/19:0cycv8c/19:0cycv8c)) (PW001319); phospholipid biosynthesis (CL(19:0cycv8c/16:0/14:0/14:0)) (PW001320); phospholipid biosynthesis (CL(19:0cycv8c/16:0/14:0/16:0)) (PW001321); phospholipid biosynthesis (CL(19:0cycv8c/16:0/14:0/19:0cycv8c)) (PW001322); phospholipid biosynthesis (CL(19:0cycv8c/16:0/16:0/14:0)) (PW001323); phospholipid biosynthesis (CL(19:0cycv8c/16:0/16:0/17:0cycw7c)) (PW001324); phospholipid biosynthesis (CL(19:0cycv8c/16:0/16:1(9Z)/19:0cycv8c)) (PW001326); phospholipid biosynthesis (CL(19:0cycv8c/16:0/17:0cycw7c/16:0)) (PW001331); phospholipid biosynthesis (CL(19:0cycv8c/16:0/17:0cycw7c/17:0cycw7c)) (PW001332); phospholipid biosynthesis (CL(19:0cycv8c/16:0/17:0cycw7c/19:0cycv8c)) (PW001333); phospholipid biosynthesis (CL(19:0cycv8c/16:0/18:1(9Z)/19:0cycv8c)) (PW001334); phospholipid biosynthesis (CL(19:0cycv8c/16:0/19:0cycv8c/14:0)) (PW001340); phospholipid biosynthesis (CL(19:0cycv8c/16:0/19:0cycv8c/16:1(9Z))) (PW001341); phospholipid biosynthesis (CL(19:0cycv8c/16:0/19:0cycv8c/17:0cycw7c)) (PW001372); phospholipid biosynthesis (CL(19:0cycv8c/16:0/19:0cycv8c/18:1(9Z))) (PW001373); phospholipid biosynthesis (CL(19:0cycv8c/16:1(9Z)/14:0/14:0)) (PW001374); phospholipid biosynthesis (CL(19:0cycv8c/16:1(9Z)/14:0/16:1(9Z))) (PW001375); phospholipid biosynthesis (CL(19:0cycv8c/16:1(9Z)/14:0/19:0cycv8c)) (PW001376); phospholipid biosynthesis (CL(19:0cycv8c/16:1(9Z)/16:1(9Z)/14:0)) (PW001377); phospholipid biosynthesis (CL(19:0cycv8c/16:1(9Z)/16:1(9Z)/17:0cycw7c)) (PW001383); phospholipid biosynthesis (CL(19:0cycv8c/16:1(9Z)/17:0cycw7c/16:1(9Z))) (PW001384); phospholipid biosynthesis (CL(19:0cycv8c/16:1(9Z)/17:0cycw7c/17:0cycw7c)) (PW001385); phospholipid biosynthesis (CL(19:0cycv8c/16:1(9Z)/17:0cycw7c/19:0cycv8c)) (PW001386); phospholipid biosynthesis (CL(19:0cycv8c/16:1(9Z)/18:1(9Z)/19:0cycv8c)) (PW001387); phospholipid biosynthesis (CL(19:0cycv8c/16:1(9Z)/19:0cycv8c/14:0)) (PW001388); phospholipid biosynthesis (CL(19:0cycv8c/16:1(9Z)/19:0cycv8c/16:1(9Z))) (PW001394); phospholipid biosynthesis (CL(19:0cycv8c/16:1(9Z)/19:0cycv8c/17:0cycw7c)) (PW001395); phospholipid biosynthesis (CL(19:0cycv8c/16:1(9Z)/19:0cycv8c/18:1(9Z))) (PW001396); phospholipid biosynthesis (CL(19:0cycv8c/17:0cycw7c/14:0/14:0)) (PW001397); phospholipid biosynthesis (CL(19:0cycv8c/17:0cycw7c/14:0/17:0cycw7c)) (PW001403); phospholipid biosynthesis (CL(19:0cycv8c/17:0cycw7c/14:0/19:0cycv8c)) (PW001404); phospholipid biosynthesis (CL(19:0cycv8c/17:0cycw7c/17:0cycw7c/14:0)) (PW001405); phospholipid biosynthesis (CL(19:0cycv8c/17:0cycw7c/17:0cycw7c/19:0cycv8c)) (PW001406); phospholipid biosynthesis (CL(19:0cycv8c/17:0cycw7c/19:0cycv8c/14:0)) (PW001407); phospholipid biosynthesis (CL(19:0cycv8c/17:0cycw7c/19:0cycv8c/17:0cycw7c)) (PW001408); phospholipid biosynthesis (CL(19:0cycv8c/18:1(9Z)/14:0/14:0)) (PW001414); phospholipid biosynthesis (CL(19:0cycv8c/18:1(9Z)/14:0/18:1(9Z))) (PW001415); phospholipid biosynthesis (CL(19:0cycv8c/18:1(9Z)/14:0/19:0cycv8c)) (PW001420); phospholipid biosynthesis (CL(19:0cycv8c/18:1(9Z)/17:0cycw7c/17:0cycw7c)) (PW001422); phospholipid biosynthesis (CL(19:0cycv8c/18:1(9Z)/17:0cycw7c/18:1(9Z))) (PW001423); phospholipid biosynthesis (CL(19:0cycv8c/18:1(9Z)/18:1(9Z)/14:0)) (PW001424); phospholipid biosynthesis (CL(19:0cycv8c/18:1(9Z)/18:1(9Z)/17:0cycw7c)) (PW001426); phospholipid biosynthesis (CL(19:0cycv8c/18:1(9Z)/19:0cycv8c/14:0)) (PW001428); phospholipid biosynthesis (CL(19:0cycv8c/19:0cycv8c/14:0/14:0)) (PW001432); phospholipid biosynthesis (CL(19:0cycv8c/19:0cycv8c/14:0/15:0cyclo)) (PW001433); phospholipid biosynthesis (CL(19:0cycv8c/19:0cycv8c/14:0/16:0)) (PW001434); phospholipid biosynthesis (CL(19:0cycv8c/19:0cycv8c/14:0/16:1(9Z))) (PW001435); phospholipid biosynthesis (CL(19:0cycv8c/19:0cycv8c/14:0/17:0cycw7c)) (PW001436); phospholipid biosynthesis (CL(19:0cycv8c/19:0cycv8c/14:0/18:1(9Z))) (PW001438); phospholipid biosynthesis (CL(19:0cycv8c/19:0cycv8c/14:0/19:0cycv8c)) (PW001443); phospholipid biosynthesis (CL(19:0cycv8c/19:0cycv8c/17:0cycw7c/14:0)) (PW001444); phospholipid biosynthesis (CL(19:0cycv8c/19:0cycv8c/17:0cycw7c/16:0)) (PW001445); phospholipid biosynthesis (CL(19:0cycv8c/19:0cycv8c/17:0cycw7c/16:1(9Z))) (PW001446); phospholipid biosynthesis (CL(19:0cycv8c/19:0cycv8c/17:0cycw7c/17:0cycw7c)) (PW001447); phospholipid biosynthesis (CL(19:0cycv8c/19:0cycv8c/19:0cycv8c/14:0)) (PW001448); phospholipid biosynthesis (CL(19:0cycw8c/10:0/10:0/10:0)) (PW001994); phospholipid biosynthesis (CL(19:1(9Z)/16:1(9Z)/19:1(9Z)/16:1(9Z))) (PW001995); phospholipid biosynthesis (CL(19:iso/10:0(3-OH)/10:0/10:0)) (PW001996); phospholipid biosynthesis (CL(19:iso/10:0(3-OH)/19:iso/10:0(3-OH))) (PW001997); phospholipid biosynthesis (CL(19:iso/10:0/19:iso/10:0)) (PW001998); phospholipid biosynthesis (CL(19:iso/12:0(3-OH)/12:0/12:0)) (PW001999); phospholipid biosynthesis (CL(19:iso/12:0(3-OH)/19:iso/12:0(3-OH))) (PW002000); phospholipid biosynthesis (CL(19:iso/12:0/19:iso/12:0)) (PW002001); phospholipid biosynthesis (CL(19:iso/14:0(3-OH)/14:0/14:0)) (PW002002); phospholipid biosynthesis (CL(19:iso/14:0(3-OH)/19:iso/14:0(3-OH))) (PW002004); phospholipid biosynthesis (CL(19:iso/14:0/14:0/14:0)) (PW002005); phospholipid biosynthesis (CL(19:iso/14:0/19:iso/14:0)) (PW002006); phospholipid biosynthesis (CL(19:iso/17:0cycw7c/19:0/19:0)) (PW002007); phospholipid biosynthesis (CL(19:iso/19:0cycv8c/19:0/19:0)) (PW002008); phospholipid biosynthesis (CL(19:iso/19:iso/19:iso/19:iso)) (PW002009); phospholipid biosynthesis (PE(16:0/10:0(3-OH))) (PW001741); phospholipid biosynthesis (PE(16:0/12:0(3-OH))) (PW001744); phospholipid biosynthesis (PE(16:0/18:0)) (PW001748); phospholipid biosynthesis (PE(16:0/19:iso)) (PW001751); phospholipid biosynthesis (PE(16:1(9Z)/10:0(3-OH))) (PW001753); phospholipid biosynthesis (PE(16:1(9Z)/12:0(3-OH))) (PW001755); phospholipid biosynthesis (PE(16:1(9Z)/18:0)) (PW001758); phospholipid biosynthesis (PE(16:1(9Z)/19:iso)) (PW001760); phospholipid biosynthesis (PE(18:0/14:0)) (PW001765); phospholipid biosynthesis (PE(18:0/16:0)) (PW001767); phospholipid biosynthesis (PE(18:0/16:1(9Z))) (PW001770); phospholipid biosynthesis (PE(18:0/18:0)) (PW001772); phospholipid biosynthesis (PE(18:0/18:1(9Z))) (PW001774); phospholipid biosynthesis (PE(18:1(9Z)/10:0(3-OH))) (PW001779); phospholipid biosynthesis (PE(18:1(9Z)/12:0(3-OH))) (PW001780); phospholipid biosynthesis (PE(19:iso/10:0)) (PW001786); phospholipid biosynthesis (PE(19:iso/12:0)) (PW001787); phospholipid biosynthesis CDP-DG(10:0/10:0) I (PW001743); phospholipid biosynthesis CDP-DG(10:0/10:0) II (PW001815); phospholipid biosynthesis CDP-DG(10:0/10:0) III (PW001816); phospholipid biosynthesis CDP-DG(10:0/10:0) IV (PW001817); phospholipid biosynthesis CDP-DG(10:0/12:0) (PW001746); phospholipid biosynthesis CDP-DG(10:0/12:0) II (PW001818); phospholipid biosynthesis CDP-DG(10:0/12:0) III (PW001819); phospholipid biosynthesis CDP-DG(10:0/12:0) IV (PW001820); phospholipid biosynthesis CDP-DG(10:0/14:0) (PW001747); phospholipid biosynthesis CDP-DG(10:0/14:0) II (PW001821); phospholipid biosynthesis CDP-DG(10:0/14:0) III (PW001822); phospholipid biosynthesis CDP-DG(10:0/14:0) IV (PW001823); phospholipid biosynthesis CDP-DG(10:0/15:0) (PW001749); phospholipid biosynthesis CDP-DG(10:0/15:0) II (PW001826); phospholipid biosynthesis CDP-DG(10:0/15:0) III (PW001825); phospholipid biosynthesis CDP-DG(10:0/16:0) (PW001750); phospholipid biosynthesis CDP-DG(10:0/16:0) II (PW001827); phospholipid biosynthesis CDP-DG(10:0/16:1(9Z)) (PW001752); phospholipid biosynthesis CDP-DG(10:0/16:1(9Z)) II (PW001828); phospholipid biosynthesis CDP-DG(10:0/18:0) (PW001754); phospholipid biosynthesis CDP-DG(10:0/18:0) III (PW001833); phospholipid biosynthesis CDP-DG(10:0/18:1(9Z)) (PW001756); phospholipid biosynthesis CDP-DG(10:0/19:1(9Z)) (PW001763); phospholipid biosynthesis CDP-DG(10:0/19:1(9Z)) II (PW001829); phospholipid biosynthesis CDP-DG(10:0/19:1(9Z)) III (PW001830); phospholipid biosynthesis CDP-DG(10:0/19:1(9Z)) IV (PW001831); phospholipid biosynthesis CDP-DG(10:0/19:1(9Z)) V (PW001832); phospholipid biosynthesis CDP-DG(12:0/10:0) (PW001764); phospholipid biosynthesis CDP-DG(12:0/10:0) II (PW001834); phospholipid biosynthesis CDP-DG(12:0/10:0) III (PW001835); phospholipid biosynthesis CDP-DG(12:0/10:0) IV (PW001844); phospholipid biosynthesis CDP-DG(12:0/14:0) (PW001768); phospholipid biosynthesis CDP-DG(12:0/14:0) II (PW001836); phospholipid biosynthesis CDP-DG(12:0/14:0) III (PW001837); phospholipid biosynthesis CDP-DG(12:0/14:0) IV (PW001840); phospholipid biosynthesis CDP-DG(12:0/15:0) (PW001769); phospholipid biosynthesis CDP-DG(12:0/15:0) II (PW001838); phospholipid biosynthesis CDP-DG(12:0/15:0) III (PW001839); phospholipid biosynthesis CDP-DG(12:0/16:0) (PW001771); phospholipid biosynthesis CDP-DG(12:0/16:0) II (PW001841); phospholipid biosynthesis CDP-DG(12:0/16:1(9Z)) (PW001773); phospholipid biosynthesis CDP-DG(12:0/16:1(9Z)) II (PW001842); phospholipid biosynthesis CDP-DG(12:0/18:0) (PW001775); phospholipid biosynthesis CDP-DG(12:0/18:1(9Z)) (PW001777); phospholipid biosynthesis CDP-DG(12:0/18:1(9Z)) II (PW001843); phospholipid biosynthesis CDP-DG(12:0/19:1(9Z)) (PW001778); phospholipid biosynthesis CDP-DG(12:0/19:1(9Z)) II (PW001848); phospholipid biosynthesis CDP-DG(12:0/19:1(9Z)) III (PW001847); phospholipid biosynthesis CDP-DG(12:0/19:1(9Z)) IV (PW001846); phospholipid biosynthesis CDP-DG(12:0/19:1(9Z)) V (PW001845); phospholipid biosynthesis CDP-DG(14:0/10:0) (PW001793); phospholipid biosynthesis CDP-DG(14:0/10:0) II (PW001852); phospholipid biosynthesis CDP-DG(14:0/10:0) III (PW001851); phospholipid biosynthesis CDP-DG(14:0/10:0) IV (PW001850); phospholipid biosynthesis CDP-DG(14:0/12:0) (PW001794); phospholipid biosynthesis CDP-DG(14:0/12:0) II (PW001855); phospholipid biosynthesis CDP-DG(14:0/12:0) III (PW001854); phospholipid biosynthesis CDP-DG(14:0/12:0) IV (PW001853); phospholipid biosynthesis CDP-DG(14:0/15:0) (PW001795); phospholipid biosynthesis CDP-DG(14:0/15:0) II (PW001857); phospholipid biosynthesis CDP-DG(14:0/18:0) (PW001802); phospholipid biosynthesis CDP-DG(14:0/18:1(9Z)) (PW001803); phospholipid biosynthesis CDP-DG(14:0/19:1(9Z)) (PW001804); phospholipid biosynthesis CDP-DG(14:0/19:1(9Z)) II (PW001858); phospholipid biosynthesis CDP-DG(15:0/10:0) (PW001805); phospholipid biosynthesis CDP-DG(15:0/10:0) II (PW001859); phospholipid biosynthesis CDP-DG(15:0/12:0) (PW001806); phospholipid biosynthesis CDP-DG(15:0/12:0) II (PW001861); phospholipid biosynthesis CDP-DG(15:0/12:0) III (PW001862); phospholipid biosynthesis CDP-DG(15:0/14:0) (PW001807); phospholipid biosynthesis CDP-DG(15:0/15:0) (PW001808); phospholipid biosynthesis CDP-DG(15:0/16:0) (PW001809); phospholipid biosynthesis CDP-DG(15:0/16:1(9Z)) (PW001810); phospholipid biosynthesis CDP-DG(15:0/18:0) (PW001811); phospholipid biosynthesis CDP-DG(15:0/18:1(9Z)) (PW001812); phospholipid biosynthesis CDP-DG(15:0/19:1(9Z)) (PW001813); phospholipid biosynthesis CDP-DG(16:0/10:0) (PW001814); phospholipid biosynthesis CL(14:0/15:0cyclo/14:0/17:0cycw7c) (PW001029); phospholipid biosynthesis CL(14:0/16:0/14:0/14:0) (PW001031); phospholipid biosynthesis CL(14:0/16:0/14:0/16:0) (PW001032); phospholipid biosynthesis CL(14:0/16:0/14:0/16:1(9Z)) (PW001871); phospholipid biosynthesis CL(14:0/16:0/14:0/18:1(9Z)) (PW001033); phospholipid biosynthesis CL(14:0/16:0/14:0/19:0cycv8c) (PW001035); phospholipid biosynthesis CL(14:0/16:0/16:1(9Z)/14:0) (PW001036); phospholipid biosynthesis CL(14:0/16:0/18:1(9Z)/14:0) (PW001037); phospholipid biosynthesis CL(14:0/16:0/19:0cycv8c/14:0) (PW001038); phospholipid biosynthesis CL(14:0/16:1(9Z)/14:0/16:1(9Z)) (PW001039); phospholipid biosynthesis CL(14:0/16:1(9Z)/14:0/18:1(9Z)) (PW001040); phospholipid biosynthesis CL(14:0/16:1(9Z)/14:0/19:0cycv8c) (PW001041); phospholipid biosynthesis CL(14:0/16:1(9Z)/18:1(9Z)/14:0) (PW001042); phospholipid biosynthesis CL(14:0/16:1(9Z)/19:0cycv8c/14:0) (PW001043); phospholipid biosynthesis CL(14:0/18:1(9Z)/14:0/14:0) (PW001044); phospholipid biosynthesis CL(14:0/18:1(9Z)/14:0/17:0cycw7c) (PW001045); phospholipid biosynthesis CL(14:0/18:1(9Z)/14:0/18:1(9Z)) (PW001046); phospholipid biosynthesis CL(14:0/18:1(9Z)/14:0/19:0cycv8c) (PW001047); phospholipid biosynthesis CL(14:0/18:1(9Z)/17:0cycw7c/14:0) (PW001048); phospholipid biosynthesis CL(14:0/18:1(9Z)/19:0cycv8c/14:0) (PW001049); phospholipid biosynthesis CL(14:0/19:0cycv8c/14:0/17:0cycw7c) (PW001050); phospholipid biosynthesis CL(14:0/19:0cycv8c/14:0/19:0cycv8c) (PW001051); phospholipid biosynthesis CL(14:0/19:0cycv8c/17:0cycw7c/14:0) (PW001052); phospholipid biosynthesis CL(15:0cyclo/14:0/14:0/17:0cycw7c) (PW001053); phospholipid biosynthesis CL(15:0cyclo/14:0/16:1(9Z)/16:1(9Z)) (PW001054); phospholipid biosynthesis CL(15:0cyclo/14:0/17:0cycw7c/14:0) (PW001055); phospholipid biosynthesis CL(15:0cyclo/14:0/17:0cycw7c/17:0cycw7c) (PW001056); phospholipid biosynthesis CL(15:0cyclo/14:0/18:1(9Z)/18:1(9Z)) (PW001057); phospholipid biosynthesis CL(15:0cyclo/14:0/19:0cycv8c/19:0cycv8c) (PW001058); phospholipid biosynthesis CL(15:0cyclo/15:0cyclo/14:0/16:0) (PW001059); phospholipid biosynthesis CL(15:0cyclo/15:0cyclo/14:0/16:1(9Z)) (PW001060); phospholipid biosynthesis CL(15:0cyclo/15:0cyclo/14:0/18:1(9Z)) (PW001061); phospholipid biosynthesis CL(15:0cyclo/15:0cyclo/14:0/19:0cycv8c) (PW001062); phospholipid biosynthesis CL(15:0cyclo/15:0cyclo/16:0/14:0) (PW001066); phospholipid biosynthesis CL(15:0cyclo/15:0cyclo/16:0/16:1(9Z)) (PW001063); phospholipid biosynthesis CL(15:0cyclo/15:0cyclo/16:0/17:0cycw7c) (PW001067); phospholipid biosynthesis CL(15:0cyclo/15:0cyclo/16:0/18:1(9Z)) (PW001069); phospholipid biosynthesis CL(15:0cyclo/15:0cyclo/16:0/19:0cycv8c) (PW001070); phospholipid biosynthesis CL(15:0cyclo/15:0cyclo/16:1(9Z)/14:0) (PW001071); phospholipid biosynthesis CL(15:0cyclo/15:0cyclo/16:1(9Z)/16:0) (PW001072); phospholipid biosynthesis CL(15:0cyclo/15:0cyclo/16:1(9Z)/16:1(9Z)) (PW001068); phospholipid biosynthesis CL(15:0cyclo/15:0cyclo/16:1(9Z)/17:0cycw7c) (PW001073); phospholipid biosynthesis CL(15:0cyclo/15:0cyclo/16:1(9Z)/18:1(9Z)) (PW001074); phospholipid biosynthesis CL(15:0cyclo/15:0cyclo/16:1(9Z)/19:0cycv8c) (PW001075); phospholipid biosynthesis CL(15:0cyclo/15:0cyclo/17:0cycw7c/16:0) (PW001076); phospholipid biosynthesis CL(15:0cyclo/15:0cyclo/17:0cycw7c/16:1(9Z)) (PW001077); phospholipid biosynthesis CL(15:0cyclo/15:0cyclo/17:0cycw7c/17:0cycw7c) (PW001078); phospholipid biosynthesis CL(15:0cyclo/15:0cyclo/17:0cycw7c/18:1(9Z)) (PW001079); phospholipid biosynthesis CL(15:0cyclo/15:0cyclo/17:0cycw7c/19:0cycv8c) (PW001080); phospholipid biosynthesis CL(15:0cyclo/15:0cyclo/18:1(9Z)/14:0) (PW001081); phospholipid biosynthesis CL(15:0cyclo/15:0cyclo/18:1(9Z)/16:1(9Z)) (PW001083); phospholipid biosynthesis CL(15:0cyclo/15:0cyclo/18:1(9Z)/17:0cycw7c) (PW001084); phospholipid biosynthesis CL(15:0cyclo/15:0cyclo/18:1(9Z)/18:1(9Z)) (PW001085); phospholipid biosynthesis CL(15:0cyclo/15:0cyclo/18:1(9Z)/19:0cycv8c) (PW001086); phospholipid biosynthesis CL(15:0cyclo/15:0cyclo/19:0cycv8c/14:0) (PW001087); phospholipid biosynthesis CL(15:0cyclo/15:0cyclo/19:0cycv8c/15:0cyclo) (PW001088); phospholipid biosynthesis CL(15:0cyclo/15:0cyclo/19:0cycv8c/16:0) (PW001089); phospholipid biosynthesis CL(15:0cyclo/15:0cyclo/19:0cycv8c/16:1(9Z)) (PW001090); phospholipid biosynthesis CL(15:0cyclo/15:0cyclo/19:0cycv8c/17:0cycw7c) (PW001091); phospholipid biosynthesis CL(15:0cyclo/15:0cyclo/19:0cycv8c/18:1(9Z)) (PW001092); phospholipid biosynthesis CL(15:0cyclo/15:0cyclo/19:0cycv8c/19:0cycv8c) (PW001093); phospholipid biosynthesis CL(15:0cyclo/16:0/14:0/15:0cyclo) (PW001094); phospholipid biosynthesis CL(15:0cyclo/16:0/15:0cyclo/14:0) (PW001095); phospholipid biosynthesis CL(15:0cyclo/16:0/15:0cyclo/16:1(9Z)) (PW001096); phospholipid biosynthesis CL(15:0cyclo/16:0/15:0cyclo/17:0cycw7c) (PW001097); phospholipid biosynthesis CL(15:0cyclo/16:0/15:0cyclo/18:1(9Z)) (PW001098); phospholipid biosynthesis CL(15:0cyclo/16:0/15:0cyclo/19:0cycv8c) (PW001099); phospholipid biosynthesis CL(15:0cyclo/16:0/16:0/16:0) (PW001100); phospholipid biosynthesis CL(15:0cyclo/16:0/16:0/16:1(9Z)) (PW001102); phospholipid biosynthesis CL(15:0cyclo/16:0/16:0/17:0cycw7c) (PW001103); phospholipid biosynthesis CL(15:0cyclo/16:0/16:0/18:1(9Z)) (PW001104); phospholipid biosynthesis CL(15:0cyclo/16:0/16:0/19:0cycv8c) (PW001105); phospholipid biosynthesis CL(15:0cyclo/16:0/16:1(9Z)/15:0cyclo) (PW001107); phospholipid biosynthesis CL(15:0cyclo/16:0/16:1(9Z)/16:0) (PW001106); phospholipid biosynthesis CL(15:0cyclo/16:0/16:1(9Z)/16:1(9Z)) (PW001108); phospholipid biosynthesis CL(15:0cyclo/16:0/17:0cycw7c/15:0cyclo) (PW001101); phospholipid biosynthesis CL(15:0cyclo/16:0/17:0cycw7c/16:0) (PW001109); phospholipid biosynthesis CL(15:0cyclo/16:0/17:0cycw7c/17:0cycw7c) (PW001110); phospholipid biosynthesis CL(15:0cyclo/16:0/18:1(9Z)/15:0cyclo) (PW001111); phospholipid biosynthesis CL(15:0cyclo/16:0/18:1(9Z)/16:0) (PW001112); phospholipid biosynthesis CL(15:0cyclo/16:0/18:1(9Z)/18:1(9Z)) (PW001113); phospholipid biosynthesis CL(15:0cyclo/16:0/19:0cycv8c/16:0) (PW001115); phospholipid biosynthesis CL(15:0cyclo/16:0/19:0cycv8c/19:0cycv8c) (PW001116); phospholipid biosynthesis CL(15:0cyclo/16:1(9Z)/14:0/15:0cyclo) (PW001117); phospholipid biosynthesis CL(15:0cyclo/16:1(9Z)/14:0/16:1(9Z)) (PW001118); phospholipid biosynthesis CL(15:0cyclo/16:1(9Z)/15:0cyclo/14:0) (PW001119); phospholipid biosynthesis CL(15:0cyclo/16:1(9Z)/15:0cyclo/16:1(9Z)) (PW001120); phospholipid biosynthesis CL(15:0cyclo/16:1(9Z)/15:0cyclo/17:0cycw7c) (PW001121); phospholipid biosynthesis CL(15:0cyclo/16:1(9Z)/15:0cyclo/18:1(9Z)) (PW001122); phospholipid biosynthesis CL(15:0cyclo/16:1(9Z)/15:0cyclo/19:0cycv8c) (PW001123); phospholipid biosynthesis CL(15:0cyclo/16:1(9Z)/16:0/16:0) (PW001124); phospholipid biosynthesis CL(15:0cyclo/16:1(9Z)/16:0/16:1(9Z)) (PW001125); phospholipid biosynthesis CL(15:0cyclo/16:1(9Z)/16:1(9Z)/14:0) (PW001126); phospholipid biosynthesis CL(15:0cyclo/16:1(9Z)/16:1(9Z)/15:0cyclo) (PW001127); phospholipid biosynthesis CL(15:0cyclo/16:1(9Z)/16:1(9Z)/16:0) (PW001128); phospholipid biosynthesis CL(15:0cyclo/16:1(9Z)/16:1(9Z)/16:1(9Z)) (PW001129); phospholipid biosynthesis CL(15:0cyclo/16:1(9Z)/16:1(9Z)/17:0cycw7c) (PW001130); phospholipid biosynthesis CL(15:0cyclo/16:1(9Z)/16:1(9Z)/18:1(9Z)) (PW001131); phospholipid biosynthesis CL(15:0cyclo/16:1(9Z)/16:1(9Z)/19:0cycv8c) (PW001132); phospholipid biosynthesis CL(15:0cyclo/16:1(9Z)/17:0cycw7c/15:0cyclo) (PW001133); phospholipid biosynthesis CL(15:0cyclo/16:1(9Z)/17:0cycw7c/16:1(9Z)) (PW001134); phospholipid biosynthesis CL(15:0cyclo/16:1(9Z)/17:0cycw7c/17:0cycw7c) (PW001135); phospholipid biosynthesis CL(15:0cyclo/16:1(9Z)/18:1(9Z)/15:0cyclo) (PW001136); phospholipid biosynthesis CL(15:0cyclo/16:1(9Z)/18:1(9Z)/16:1(9Z)) (PW001137); phospholipid biosynthesis CL(15:0cyclo/16:1(9Z)/18:1(9Z)/18:1(9Z)) (PW001138); phospholipid biosynthesis CL(15:0cyclo/16:1(9Z)/19:0cycv8c/15:0cyclo) (PW001139); phospholipid biosynthesis CL(15:0cyclo/16:1(9Z)/19:0cycv8c/16:1(9Z)) (PW001140); phospholipid biosynthesis CL(15:0cyclo/16:1(9Z)/19:0cycv8c/19:0cycv8c) (PW001141); phospholipid biosynthesis CL(15:0cyclo/17:0cycw7c/14:0/14:0) (PW001142); phospholipid biosynthesis CL(15:0cyclo/17:0cycw7c/14:0/17:0cycw7c) (PW001143); phospholipid biosynthesis CL(15:0cyclo/17:0cycw7c/15:0cyclo/17:0cycw7c) (PW001144); phospholipid biosynthesis CL(15:0cyclo/17:0cycw7c/16:0/16:0) (PW001145); phospholipid biosynthesis CL(15:0cyclo/17:0cycw7c/16:0/17:0cycw7c) (PW001146); phospholipid biosynthesis CL(15:0cyclo/17:0cycw7c/16:1(9Z)/16:1(9Z)) (PW001147); phospholipid biosynthesis CL(15:0cyclo/17:0cycw7c/16:1(9Z)/17:0cycw7c) (PW001148); phospholipid biosynthesis CL(15:0cyclo/17:0cycw7c/17:0cycw7c)/16:0) (PW001151); phospholipid biosynthesis CL(15:0cyclo/17:0cycw7c/17:0cycw7c/14:0) (PW001149); phospholipid biosynthesis CL(15:0cyclo/17:0cycw7c/17:0cycw7c/15:0cyclo) (PW001150); phospholipid biosynthesis CL(15:0cyclo/17:0cycw7c/17:0cycw7c/16:1(9Z)) (PW001152); phospholipid biosynthesis CL(15:0cyclo/17:0cycw7c/17:0cycw7c/17:0cycw7c) (PW001153); phospholipid biosynthesis CL(15:0cyclo/17:0cycw7c/17:0cycw7c/18:1(9Z)) (PW001154); phospholipid biosynthesis CL(15:0cyclo/17:0cycw7c/17:0cycw7c/19:0cycv8c) (PW001155); phospholipid biosynthesis CL(15:0cyclo/17:0cycw7c/18:1(9Z)/17:0cycw7c) (PW001156); phospholipid biosynthesis CL(15:0cyclo/17:0cycw7c/18:1(9Z)/18:1(9Z)) (PW001157); phospholipid biosynthesis CL(15:0cyclo/17:0cycw7c/19:0cycv8c/17:0cycw7c) (PW001158); phospholipid biosynthesis CL(15:0cyclo/18:1(9Z)/14:0/15:0cyclo) (PW001159); phospholipid biosynthesis CL(15:0cyclo/18:1(9Z)/14:0/18:1(9Z)) (PW001160); phospholipid biosynthesis CL(15:0cyclo/18:1(9Z)/15:0cyclo/14:0) (PW001161); phospholipid biosynthesis CL(15:0cyclo/18:1(9Z)/15:0cyclo/17:0cycw7c) (PW001162); phospholipid biosynthesis CL(15:0cyclo/18:1(9Z)/15:0cyclo/18:1(9Z)) (PW001163); phospholipid biosynthesis CL(15:0cyclo/18:1(9Z)/15:0cyclo/19:0cycv8c) (PW001164); phospholipid biosynthesis CL(15:0cyclo/18:1(9Z)/16:0/16:0) (PW001165); phospholipid biosynthesis CL(15:0cyclo/18:1(9Z)/16:0/18:1(9Z)) (PW001166); phospholipid biosynthesis CL(15:0cyclo/18:1(9Z)/16:1(9Z)/16:1(9Z)) (PW001167); phospholipid biosynthesis CL(15:0cyclo/18:1(9Z)/16:1(9Z)/18:1(9Z)) (PW001168); phospholipid biosynthesis CL(15:0cyclo/18:1(9Z)/17:0cycw7c/15:0cyclo) (PW001169); phospholipid biosynthesis CL(15:0cyclo/18:1(9Z)/17:0cycw7c/17:0cycw7c) (PW001170); phospholipid biosynthesis CL(15:0cyclo/18:1(9Z)/17:0cycw7c/18:1(9Z)) (PW001171); phospholipid biosynthesis CL(15:0cyclo/18:1(9Z)/18:1(9Z)/14:0) (PW001172); phospholipid biosynthesis CL(15:0cyclo/18:1(9Z)/18:1(9Z)/15:0cyclo) (PW001173); phospholipid biosynthesis CL(15:0cyclo/18:1(9Z)/18:1(9Z)/16:0) (PW001174); phospholipid biosynthesis CL(15:0cyclo/18:1(9Z)/18:1(9Z)/16:1(9Z)) (PW001175); phospholipid biosynthesis CL(15:0cyclo/18:1(9Z)/18:1(9Z)/17:0cycw7c) (PW001176); phospholipid biosynthesis CL(15:0cyclo/18:1(9Z)/18:1(9Z)/18:1(9Z)) (PW001177); phospholipid biosynthesis CL(15:0cyclo/18:1(9Z)/18:1(9Z)/19:0cycv8c) (PW001178); phospholipid biosynthesis CL(15:0cyclo/18:1(9Z)/19:0cycv8c/15:0cyclo) (PW001179); phospholipid biosynthesis CL(15:0cyclo/18:1(9Z)/19:0cycv8c/18:1(9Z)) (PW001180); phospholipid biosynthesis CL(15:0cyclo/18:1(9Z)/19:0cycv8c/19:0cycv8c) (PW001181); phospholipid biosynthesis CL(15:0cyclo/19:0cycv8c/14:0/15:0cyclo) (PW001182); phospholipid biosynthesis CL(15:0cyclo/19:0cycv8c/14:0/19:0cycv8c) (PW001183); phospholipid biosynthesis CL(15:0cyclo/19:0cycv8c/15:0cyclo/14:0) (PW001184); phospholipid biosynthesis CL(15:0cyclo/19:0cycv8c/15:0cyclo/17:0cycw7c) (PW001187); phospholipid biosynthesis CL(15:0cyclo/19:0cycv8c/15:0cyclo/19:0cycv8c) (PW001188); phospholipid biosynthesis CL(15:0cyclo/19:0cycv8c/16:0/16:0) (PW001189); phospholipid biosynthesis CL(15:0cyclo/19:0cycv8c/16:0/19:0cycv8c) (PW001190); phospholipid biosynthesis CL(15:0cyclo/19:0cycv8c/16:1(9Z)/16:1(9Z)) (PW001191)